Pathway figure: The anticancer effects of resveratrol – Modulation of transcription factors
Paper: The anticancer effects of resveratrol – Modulation of transcription factors. Nichelle C. Whitlock, et al. Nutr Cancer. ;64(4):493-502. PMC3349800, Fig. 3
Automatic matches of the figure's words to Homo sapiens gene names (unchecked): NFKBIA, IKBKB, IKBKG, CHUK, TNF

Caption: Activation by cytokine results in IKK phosphorylation of IκBα, resulting in IκBα degradation, and facilitation of NF-κB nuclear translocation and subsequent activation of transcription (). Resveratrol is demonstrated it inhibit NF-κB signaling at all steps (see text for references).
